isoeugenol
Homo sapiens, Comparative Toxicogenomics Database, MeSH C036643

Isoeugenol results in increased expression of mRNA:
- AKR1B1, AKR1B10, AKR1C1, AKR1C3, CAT, FECH, FTL, G6PD, GCLC, GCLM, GPX3, GSR, MAFG, MAFK, ME1, MGST1, MT1X, PGD, PTGR1, SOD1, SOD2, SOD3, SRXN1, TXN2, TXNRD1, TXNRD2, UGT1A6 (PMID 20566472)
- AKR1C2, CYP1A1, HMOX1, MAFF, NQO1 (PMID 20491607)
- ATF3, DNAJB4, HSPA6, HSPH1 (PMID 23999411)
- CCL27, TLR2 (PMID 17936526)
- CXCL8, TRIM16 (PMID 21284934)
- AHRR (PMID 22686307)
- SOCS3 (PMID 21969073)

Isoeugenol results in increased expression of protein:
- SOCS3, ZFP36 (PMID 21969073)
- CD274 (PMID 20488241)
- CDKN1B (PMID 22686307)
- CXCL8 (PMID 25617811)
- IL18 (PMID 23063874)

Isoeugenol results in decreased expression of protein:
- CDK6, RB1 (PMID 22686307)

Isoeugenol affects the localization of protein:
- AHR (PMID 22686307)

Isoeugenol results in increased activity of protein:
- AHR (PMID 16972787)

Isoeugenol results in increased activity of promoter:
- AKR1C2 (PMID 21195160)

Isoeugenol results in decreased secretion of protein:
- CCL2 (PMID 20488241)

Interactions in context:
- 3'-methoxy-4'-nitroflavone inhibits the reaction [isoeugenol results in increased activity of AHR protein] (PMID 16972787)
- [Indomethacin co-treated with isoeugenol] results in increased expression of CXCL8 mRNA (PMID 21284934)
- KT 5720 inhibits the reaction [isoeugenol results in increased expression of CXCL8 mRNA] (PMID 21969073)
- SB 203580 inhibits the reaction [isoeugenol results in increased expression of CXCL8 mRNA] (PMID 21969073)
- isoeugenol inhibits the reaction [TNF protein results in increased activity of [NFKB1 protein binds to RELA protein]] (PMID 10871845)
- KT 5720 inhibits the reaction [isoeugenol results in increased expression of SOCS3 mRNA] (PMID 21969073)
- [Indomethacin co-treated with isoeugenol] results in increased expression of TRIM16 mRNA (PMID 21284934)
- KT 5720 inhibits the reaction [isoeugenol results in increased expression of ZFP36 protein] (PMID 21969073)
- SB 203580 inhibits the reaction [isoeugenol results in increased expression of ZFP36 protein] (PMID 21969073)

Effects on cell and tissue processes:
- isoeugenol affects cell migration, in Langerhans Cells, Cell Line (PMID 22683935)
- isoeugenol results in decreased cell population proliferation, in Keratinocytes, Cell Line (PMID 22686307)
- isoeugenol results in increased cellular response to xenobiotic stimulus, in Skin, Cells, Cultured (PMID 33301901)
- [isoeugenol results in increased cellular response to xenobiotic stimulus] which results in increased regulation of DNA-templated transcription, in Skin, Cells, Cultured (PMID 33301901)
- isoeugenol results in increased keratinocyte activation, in Keratinocytes, Cell Line (PMID 26796489)
- isoeugenol results in increased positive regulation of leukocyte activation, in Leukocytes, Mononuclear (PMID 11312644)
- isoeugenol results in increased positive regulation of transcription from RNA polymerase II promoter in response to oxidative stress, in Keratinocytes, Cell Line (PMID 26796489, 32335162)
